Tetracycline biosynthesis in an unnamed organism
Subsystem of iKS1317 (BioModels BIOMD0000001087), a genome-scale metabolic model of an unnamed organism. It holds 1 reaction and 6 genes.
The model assigns no subsystems; reactions are grouped by the KEGG pathway of their KEGG reaction, so a group may be only a fragment of its pathway.

1. acetyl-CoA carboxylase, EC 6.4.1.2
   Acetyl-CoA + ATP + Bicarbonate => ADP + H+ + Malonyl-CoA + Phosphate  (cytoplasm)
   Genes: (SCC24.16 [SCO2445] or (SC1C2.16 [SCO5535] and SC1C2.17 [SCO5536])) and (SCO2777 or SCO4921 or SCO6271)

Genes: SCC24.16, SC1C2.16, SC1C2.17, SCO2777, SCO4921, SCO6271